ATP:D-gluconate 6-phosphotransferase
KEGG reaction R01737

[Equation]
ATP + D-Gluconic acid <=> ADP + 6-Phospho-D-gluconate

[Compounds]
- ATP (C00002, C10H16N5O13P3)
- ADP (C00008, C10H15N5O10P2)
- D-Gluconic acid (C00257, C6H12O7)
- 6-Phospho-D-gluconate (C00345, C6H13O10P)

[Substrate-product pairs]
- ATP / ADP (RC00002)
- D-Gluconic acid / 6-Phospho-D-gluconate (RC00017)

[Pathways]
- Pentose phosphate pathway (map00030)
- Metabolic pathways (map01100)
- Biosynthesis of secondary metabolites (map01110)
- Microbial metabolism in diverse environments (map01120)
- Carbon metabolism (map01200)

[Enzymes]
- gluconokinase (EC 2.7.1.12)

[Orthologs]
- gluconokinase (idnK, gntK, K00851): human IDNK; budding yeast YDR248C; Arabidopsis AT2G16790; E. coli gntK, idnK
- gluconokinase (gntK, K25031)

[Cross-references]
- RHEA: 19436
